Pathway figure: Regulatory complex for autophagy induction
Paper: Autophagy: molecular machinery for self-eating. T Yorimitsu, et al. Cell Death Differ. ;12(Suppl 2):1542-1552. PMC1828868, F2
Automatic matches of the figure's words to Homo sapiens gene names (unchecked): ATG13, SNX4

Caption: Regulatory complex for autophagy induction. Tor kinase regulates the induction of autophagy upon sensing the nutrient conditions. Atg1 kinase, which is essential for both autophagy and the Cvt pathway, forms a complex with several proteins that are characterized as being preferentially involved in the Cvt pathway (in white circles) or autophagy (in dark gray circle). Under nutrient-rich conditions, Tor kinase is active, and Atg13 is hyperphosphorylated. This highly phosphorylated Atg13 has a lower affinity for Atg1 and Atg17, and autophagy is downregulated. Under starvation conditions, Tor is inactive and Atg13 is hypophosphorylated. Dephosphorylated Atg13 interacts with Atg1 and Atg17 with a higher affinity. The enhancement of the formation of the Atg1-Atg13-Atg17 complex mediates the induction of autophagy. The Atg20-Atg24 complex, Atg11, and Vac8 might also belong to this complex, but a complete holo-complex as depicted has not been identified
